Regulog: CueR - Rhodobacterales
Species: Rhodobacterales
Database: RegPrecise 3
Biological process: Copper resistance
Effector: Copper ion, (Cu+)
Regulator family: MerR
Regulator type: Transcription factor
Regulation mode: activator (repressor)
Genomes: Sulfitobacter sp. EE-36 (2 genes); Roseovarius nubinhibens ISM (2 genes); Silicibacter pomeroyi DSS-3 (2 genes); Oceanicola batsensis HTCC2597 (3 genes); Rhodobacter sphaeroides 2.4.1 (3 genes); Jannaschia sp. CCS1 (2 genes); Roseobacter sp. MED193 (4 genes); Roseovarius sp. 217 (10 genes); Rhodobacterales bacterium HTCC2654 (2 genes)
Most common sites: ACCTTCCAGCGGGGGGAAGCC, ACCTTCCATTAACTGGAAGCC, ACCTTCCAGTTGCTGGAAGCC, ACCTTCCCATAGGGGGACGGC, ACCTTCCCGTGACTGGAACCC, ACCCTCCAGTAACTGGAAGCC

Regulated gene orthologs, most conserved first:
- copA (Copper-translocating P-type ATPase (EC 3.6.3.4)): 8 of 9 genomes (EE36_05438, ISM_17435, SPO0794, OB2597_16487, RSP_2890, Jann_2086, MED193_02420, ROS217_07749)
- cueR (Copper-responsive transcriptional regulator, MerR family): 7 of 9 genomes (EE36_05433, SPO0793, OB2597_16492, RSP_2889, Jann_2087, MED193_02425, ROS217_07754)
- copZ (Copper chaperone): 5 of 9 genomes (ISM_17460, OB2597_16482, RSP_2891, ROS217_03390, RB2654_14810)
- PF07885 (Hypothetical membrane protein): 1 of 9 genomes (ROS217_03405)
